A KEGG ortholog group

## Functional classification
KEGG Orthology (KO) > Not Included in Pathway or Brite > Poorly characterized > Function unknown

The ortholog described above: uncharacterized protein
KEGG ortholog K09786

## Genes in model organisms
Escherichia coli K-12 MG1655: yeaH
Bacillus subtilis subsp. subtilis 168: yhbH
Pseudomonas aeruginosa PAO1: PA0587

## Cross-references
COG: COG2718
